S-(hydroxymethyl)glutathione dehydrogenase (frmA, b0356, UniProt P25437); also called Alcohol dehydrogenase class-3, Alcohol dehydrogenase class-III, Glutathione-dependent formaldehyde dehydrogenase, FALDH, FDH, GSH-FDH

Organism: Escherichia coli K-12 MG1655
EC: 1.1.1.284, 1.1.1.1, 1.1.1.-
Location: Cytoplasm
General function: Involved in zinc ion binding
Specific function: Has high formaldehyde dehydrogenase activity in the presence of glutathione and catalyzes the oxidation of normal alcohols in a reaction that is not GSH-dependent. In addition, hemithiolacetals other than those formed from GSH, including omega-thiol fatty acids, also are substrates

Reactions
Primary alcohol + NAD <=> Aldehyde + NADH + Hydrogen ion
trans-3-Chloro-2-propene-1-ol + NAD <=> trans-3-Chloroallyl aldehyde + NADH + Hydrogen ion
cis-3-Chloro-2-propene-1-ol + NAD <=> cis-3-Chloroallyl aldehyde + NADH + Hydrogen ion
Chloral hydrate + NADH + Hydrogen ion <=> Trichloroethanol + NAD + Water

Pathways
Collection of Reactions without pathways (PW001891); Glycolysis / Gluconeogenesis (ec00010); Methane metabolism (ec00680); Microbial metabolism in diverse environments (ec01120)

Metabolites
(2-Naphthyl)methanol; 1-Hydroxymethylnaphthalene; 2-Naphthaldehyde; 2-Phenyl-1,3-propanediol monocarbamate; 3,4-Dihydroxyphenylglycol; 3-Carbamoyl-2-phenylpropionaldehyde; 4-Hydroxy-5-phenyltetrahydro-1,3-oxazin-2-one; 5-Phenyl-1,3-oxazinane-2,4-dione; Acetaldehyde; Aldehyde; D-Glyceraldehyde; Ethanol; Glycerol; Hydrogen ion; NAD; NADH; Retinal; Retinol; S-(Hydroxymethyl)glutathione; S-Formylglutathione; Water

Gene Ontology
Function: binding; catalytic activity; cation binding; ion binding; metal ion binding; oxidoreductase activity; oxidoreductase activity, acting on CH-OH group of donors; oxidoreductase activity, acting on the CH-OH group of donors, NAD or NADP as acceptor; S-(hydroxymethyl)glutathione dehydrogenase activity; transition metal ion binding; zinc ion binding
Process: alcohol metabolic process; ethanol metabolic process; ethanol oxidation; metabolic process; monohydric alcohol metabolic process; oxidation reduction; small molecule metabolic process

References
PMID 9278503, PMID 1731906, PMID 16738553, PMID 15466022